Reaction: a [DsrC protein] with an intramolecular disulfide bond (MNXM727364) + a [reduced DsbA protein] (MNXM744087) = a [DsrC protein]-dithiol (MNXM727374) + an [oxidized DsbA protein] (MNXM744094)
Mass and charge balanced.
Compounds:
- a [DsrC protein] with an intramolecular disulfide bond (MNXM727364; metacycM:DsrC-disulfide-form), C6H8N2O2S2*3, charge 0, SMILES [*]N[C@H]1CSSC[C@@H](C([*])=O)N[*]C1=O
- a [reduced DsbA protein] (MNXM744087; metacycM:a-reduced-DsbA-protein), C10H14N4O4S2*4, charge 0, SMILES [*]N[C@@H](CS)C(=O)N[C@@H]([*])C(=O)N[C@@H]([*])C(=O)N[C@@H](CS)C([*])=O
- a [DsrC protein]-dithiol (MNXM727374; metacycM:DsrC-L-Cysteine), C6H10N2O2S2*3, charge 0, SMILES [*]N[C@@H](CS)C(=O)[*]N[C@@H](CS)C([*])=O
- an [oxidized DsbA protein] (MNXM744094; metacycM:an-oxidized-DsbA-protein), C10H12N4O4S2*4, charge 0, SMILES [*]N[C@H]1CSSC[C@@H](C([*])=O)NC(=O)[C@H]([*])NC(=O)[C@H]([*])NC1=O

The same reaction in each source database:
- MetaCyc: an [oxidized DsbA protein] + two reduced cysteine residues in a protein => a [reduced DsbA protein] + an intra-protein disulfide bond

Names: protein dithiol oxidoreductase (disulfide-forming)
EC numbers: 1.8.4.15 (protein dithiol oxidoreductase (disulfide-forming))
Source identifiers: MetaCyc RXN0-7310
MetaNetX MNXR165251
